One subsystem of Rienksma2014 - Genome-scale constraint-based metabolic model of M.tuberculosis (BioModels MODEL1411110000), a genome-scale metabolic model of Mycobacterium tuberculosis: 5 reactions and 4 genes.

1. R08746
   trans,trans-Farnesyl diphosphate ⇌ 2-cis,6-trans-Farnesyl diphosphate  (cytoplasm)

2. R09244, EC 2.5.1.-
   7 Isopentenyl diphosphate + 2-cis,6-trans-Farnesyl diphosphate → 7 Diphosphate + (2Z,6Z,10Z,14Z,18Z,22Z,26Z,30Z,34E)-Decaprenyl diphosphate  (cytoplasm)
   Genes: Rv2361c

3. UPPP, EC 3.6.1.27
   H2O + (2Z,6Z,10Z,14Z,18Z,22Z,26Z,30Z,34E)-Decaprenyl diphosphate ⇌ Orthophosphate + decaprenyl phosphate  (cytoplasm)
   Genes: Rv2136c

4. R05630, EC 2.7.8.13
   Undecaprenyl phosphate + UDP-N-acetylmuramoyl-L-alanyl-D-glutamyl-6-carboxy-Llysyl-D-alanyl-D-alanine ⇌ UMP + Undecaprenyl-diphospho-N-acetylmuramoyl-L-alanyl-D-glutamyl-meso-2,6-diaminopimeloyl-D-alanyl-D-alanine  (cytoplasm)
   Genes: Rv2156c

5. R05032, EC 2.4.1.227
   Undecaprenyl-diphospho-N-acetylmuramoyl-L-alanyl-D-glutamyl-meso-2,6-diaminopimeloyl-D-alanyl-D-alanine + UDP-N-acetyl-D-glucosamine → UDP + Undecaprenyl-diphospho-N-acetylmuramoyl-(N-acetylglucosamine)-L-alanyl-D-glutamyl-meso-2,6-diaminopimeloyl-D-alanyl-D-alanine  (cytoplasm)
   Genes: Rv2153c

Genes: Rv2136c, Rv2361c, Rv2153c, Rv2156c

Subsystem: Peptidoglycan biosynthesis